CRCT1 (Homo sapiens): relations recorded in Comparative Toxicogenomics Database

CRCT1 is affected by 2,3,7,8-tetrachlorodibenzodioxine [PMID 23152189, 37788135]; Lactic Acid [PMID 30851411]; Nicotine [PMID 23825647]; arsenite(3-) [PMID 23974009]; benzo[a]pyrene [PMID 27901495]; crocidolite asbestos [PMID 25351596]; cyclosporin A [PMID 27989131]; folic acid [PMID 21867686]; hydroquinone [PMID 31256213]; obeticholic acid [PMID 27939613]; silicon dioxide [PMID 25351596]; sodium dodecyl sulfate [PMID 31734321].